thiamine(1+) triphosphate (Homo sapiens): relations recorded in PANTHER
The pairs below are inferred automatically from reactions and complexes. Any citations are for those, not for the pair itself.

thiamine(1+) triphosphate is used to produce thiamine(1+) diphosphate(3-) [PMID 11827967].